Organism: Homo sapiens
Source: CORUM
Purification: affinity chromatography technology
Reference: PMID 22203680

Subunits (3):
- SNAPIN (SNAP associated protein): SNARE-associated protein Snapin
- DTNBP1 (dystrobrevin binding protein 1): Dysbindin
- BLOC1S2 (biogenesis of lysosomal organelles complex 1 subunit 2): Biogenesis of lysosome-related organelles complex 1 subunit 2

Complex: dysbindin-Snapin-BLOS2 complex
Synonyms: DTNBP1-SNAPIN-BLOC1S2 subcomplex
